Relations of Homo sapiens CA9 in Comparative Toxicogenomics Database, through Pathway Commons
This database curates links between chemicals and genes. Its gene-to-gene pairs are inferred by rule, often only because both genes are linked to the same chemical, so the cited papers may not show a direct effect.

CA9 changes the state of PTK2 [PMID 21040473].
CA9 controls expression of ABCC2 [PMID 26305601]; ALDH1A1 [PMID 26305601]; CA12 [PMID 21851094]; IGF1 [PMID 26305601]; LIN28A [PMID 26305601]; SOX2 [PMID 26305601]; TWIST1 [PMID 26305601]; WNT2 [PMID 26305601].
CA9 has its expression controlled by ARNT [PMID 11156414, 12615703, 15184875, 24299737]; EGLN1 [PMID 24403227]; HIF1A [PMID 11156414, 12615703, 15184875, 20042640, 25351418, 28552779]; PTEN [PMID 19808899]; TGFB1 [PMID 30165855].
CA9 is affected by 1,10-phenanthroline [PMID 19502547]; 17beta-estradiol [PMID 20106945, 21632981, 30165855]; 2,3,7,8-tetrachlorodibenzodioxine [PMID 19154183]; 2-(2-amino-3-methoxyphenyl)chromen-4-one [PMID 19808899]; 4,4'-sulfonyldiphenol [PMID 27685785]; 4-methylumbelliferyl beta-D-galactoside [PMID 22077347]; Archazolid B [PMID 25218289]; Arsenic Trioxide [PMID 21969006]; BKM120 [PMID 36139627]; CAY10591 [PMID 34520103]; CGP 52608 [PMID 28238834]; Gamabufogenin [PMID 31610157]; Genipin [PMID 29630948]; L-ascorbic acid [PMID 16288478]; LY294002 [PMID 19808899]; Lactic Acid [PMID 30851411]; N(alpha)-methyl-L-tryptophan [PMID 31054353]; N-Nitrosopyrrolidine [PMID 32234424]; Nonidet P-40 [PMID 26552463]; O-methyleugenol [PMID 32234424]; Resveratrol [PMID 23557933]; Sulfates [PMID 15664814]; Triptolide [PMID 24842335]; Tungsten carbide [PMID 20105288]; acetazolamide [PMID 21851094].
CA9 is affected by acrylamide [PMID 32763439]; amphotericin B [PMID 28534445]; ampicillin [PMID 21632981]; aristolochic acid A [PMID 33212167]; benzo[a]pyrene [PMID 20228066, 27901495, 35870112]; betulin [PMID 26540049]; betulinic acid [PMID 26540049, 29454615]; bezafibrate [PMID 34520103]; bisphenol A [PMID 30903817, 31715268]; bleomycin A5 [PMID 21040473]; bortezomib [PMID 16061869]; bromate salt [PMID 15664814]; butanal [PMID 25014914, 26079696]; butyric acid [PMID 26305601]; calcitriol [PMID 26485663]; carbonates [PMID 15664814]; chloric acid [PMID 15664814]; cisplatin [PMID 27392435]; clofibrate [PMID 34520103]; cobalt atom [PMID 20105288]; cobalt dichloride [PMID 19376846, 19502547, 19808899, 20105288, 20228066, 20526721 and 4 more]; cobalt(2+) sulfate [PMID 19502547]; crocidolite asbestos [PMID 29523930]; cyclosporin A [PMID 20106945, 21632981]; deguelin [PMID 22745725].
CA9 is affected by desferrioxamine B [PMID 25351418]; dimethylarsinous acid [PMID 23876855]; dioxygen [PMID 18924134, 19154183, 19502547, 19695866, 19808899, 20042640 and 16 more]; doxorubicin [PMID 22908232]; ethanol [PMID 29432896]; fenofibrate [PMID 34520103]; gemfibrozil [PMID 34520103]; heptanal [PMID 25014914]; hexanal [PMID 25014914]; hydroquinone [PMID 31256213]; iron(III) citrate [PMID 29959986]; lead(0) [PMID 28903495]; molybdate [PMID 15664814]; nickel dichloride [PMID 21455298, 28552779]; nickel sulfate [PMID 16288478, 22714537]; nitric acid [PMID 15664814]; octanal [PMID 25014914]; oryzalin; oxaliplatin [PMID 17762391]; paracetamol [PMID 29067470]; pentanal [PMID 25014914, 26079696]; perchlorate [PMID 15664814]; perfluorooctanoic acid [PMID 23978341]; phenobarbital [PMID 19159669]; poly(ethylene glycol) [PMID 24888373].
CA9 is affected by propanal [PMID 25014914, 26079696]; silibinin [PMID 21969006]; silicon dioxide [PMID 25351596, 25895662]; sodium arsenite [PMID 29301061, 29319823]; sodium silicate [PMID 15664814]; sotorasib [PMID 36139627]; sulfamic acid [PMID 15664814]; sulindac [PMID 18924134]; temozolomide [PMID 31758290]; trametinib [PMID 36139627]; tungstate [PMID 15664814]; urethane [PMID 28818685]; vorinostat [PMID 26305601]; zinc dichloride [PMID 22202117].
CA9 is in a complex with ARNT; BRD4; RORA.